RHEA:26197: melamine deaminase

Enzyme classification: EC 3.5.4.45, melamine deaminase
Equation: melamine + H2O = ammeline + NH4(+)
Left side:
- melamine [melamine(1+)]: CHEBI:77798; formula C3H7N6, charge 1; SMILES Nc1nc(N)[nH+]c(N)n1
- H2O [water]: CHEBI:15377; formula H2O, charge 0; SMILES O
Right side:
- ammeline: CHEBI:28646; formula C3H5N5O, charge 0; SMILES Nc1nc(N)nc(O)n1
- NH4(+) [ammonium]: CHEBI:28938; formula H4N, charge 1; SMILES [NH4+]
Reaction SMILES (left to right): NC1=NC(N)=[NH+]C(N)=N1.[H]O[H]>>NC1=NC(N)=NC(O)=N1.[H][N+]([H])([H])[H]
Status: approved, chemically balanced.
Gene Ontology function: GO:0018756 ammeline aminohydrolase activity
Cross-references: MetaCyc RXN-8015; KEGG R06968

Enzymes curated in Swiss-Prot (1 proteins, 1 organisms):
- Paracidovorax citrulli (Acidovorax citrulli): triA, Melamine deaminase (Q9EYU0; experimental; PMID:11274097, PMID:22768133)

Literature: PMID:11274097
